MNXR169998: reaction in the MetaNetX namespace

Reaction: N-hexadecanoylethanolamine + H(+) + 1-(9Z-octadecenoyl)-sn-glycero-3-phosphate = N-hexadecanoyl-1-(9Z-octadecenoyl)-sn-glycero-3-phosphoethanolamine + H2O
Mass and charge balanced.

The same reaction in each source database:
- Rhea 53168: N-hexadecanoyl-1-(9Z-octadecenoyl)-sn-glycero-3-phosphoethanolamine + H2O = N-hexadecanoylethanolamine + 1-(9Z-octadecenoyl)-sn-glycero-3-phosphate + H(+)
